Transcriptional regulation of glucose metabolism during active TB disease and in PBMCs stimulated with Mtb
Rewiring cellular metabolism via the AKT/mTOR pathway contributes to host defence against Mycobacterium tuberculosis in human and murine cells. Ekta Lachmandas, et al. Eur J Immunol. 2016 Nov;46(11):2574-2586. PMC5129526, F1

Transcriptional regulation of glucose metabolism during active TB disease and in PBMCs stimulated with Mtb. (A, B) Principal component analysis of the glycolysis and TCA cycle whole blood gene signatures of microarray data from publically available cohorts from (A) the United Kingdom (UK) and (B) South Africa (SA), previously published by Berry et al. (Series GSE19444) . Data for each sample, including active pulmonary TB (PTB), LTBI (TST positive), and CON (TST negative) individuals were plotted along PC1 for glycolysis versus PC1 for the TCA cycle. For the UK cohort, PC1 accounted for 37% of the total variation for both glycolysis and the TCA cycle. For the SA cohort PC1 accounted for 44 and 34% of the variance for glycolysis and the TCA cycle respectively. (C–E) Individual and mean whole blood gene expression for (C) GAPDH, (D) hexokinase‐3, and (E) IDH3B in controls and PTB patients on 0, 2, or 12 months of TB treatment (Series GSE19435). Microarray data derived from Berry et al . Symbols represent individual samples and data are shown as means ± SEM; means were compared using the Mann–Whitney U test. *p < 0.05, **p < 0.01, ***p < 0.001. (F) Heatmap of gene expression pattern of glycolysis or TCA cycle genes in in vitro‐stimulated PBMCs and in vivo whole blood (UK and SA publically available cohorts). All data was log‐2 transformed. The in vitro Mtb stimulations were normalized to RPMI by subtracting means whereas the in vivo PTB cohort was normalized to the corresponding LTBI cohort. p‐values were considered significant when less than 0.05 as determined by the Wilcoxon signed‐rank test for the in vitro data set and by the Mann–Whitney U test for the in vivo data sets. Red represents a significant up regulation, blue a significant down regulation and grey no difference. (G) Schematic representation of upregulated (in red) and downregulated (blue) genes in the glycolysis and TCA cycle pathways as determined by microarray analysis of Mtb‐stimulated PBMCs.

Candidate Homo sapiens genes, from OCR of the figure and alias matching: ALDOA, ENO2, ENO3, GAPDH, GPI, HK1, HK2, LDHB, PFKL, PFKM, PGAM1, PGK1, TPI1, ACLY, ACO1, CS, DLAT, DLST, FH, IDH1, IDH2, IDH3B, IDH3A, MDH1, PDHB, SDHA, SDHB, SDHD, SUCLA2, SUCLG1, SUCLG2, IL18, LAMTOR3, MTOR, IRS1, P4HTM, TALDO1, PFKFB3, PDK4, PDK1, PDK3, LDHA, MDH2, ACSL4, ACSL3, ACSL1, ACSL5, SDHAF1, NDUFB1, PARP11, PARP10, PARP14, PARP9, PARP12
